Pathway: ubiquinone biosynthesis
Organism: Burkholderia mallei (strain NCTC 10229)

Class: Cofactor biosynthesis

Member: 3-demethoxyubiquinol 3-hydroxylase, gene coq7 (BMA10229_A1341), UniProt A2S5V5, EC 1.14.99.60
  a 5-methoxy-2-methyl-3-(all-trans-polyprenyl)benzene-1,4-diol + AH2 + O2 = a 3-demethylubiquinol + A + H2O [RHEA:50908]
  Cofactors: Fe cation
  Location: Cell membrane; Peripheral membrane protein
  Function: Catalyzes the hydroxylation of 2-nonaprenyl-3-methyl-6-methoxy-1,4-benzoquinol during ubiquinone biosynthesis.
  Evidence for the pathway: by sequence model
Member: Ubiquinone/menaquinone biosynthesis C-methyltransferase UbiE, gene ubiE (BMA10229_A2318), UniProt A2S8L1, EC 2.1.1.163, 2.1.1.201
  a 2-demethylmenaquinol + S-adenosyl-L-methionine = a menaquinol + S-adenosyl-L-homocysteine + H(+) [RHEA:42640]
  a 2-methoxy-6-(all-trans-polyprenyl)benzene-1,4-diol + S-adenosyl-L-methionine = a 5-methoxy-2-methyl-3-(all-trans-polyprenyl)benzene-1,4-diol + S-adenosyl-L-homocysteine + H(+) [RHEA:28286]
  Evidence for the pathway: by sequence model
Regulator: Probable protein kinase UbiB, gene ubiB (BMA10229_A2321), UniProt A2S8L4, EC 2.7.-.-
  Location: Cell inner membrane; Single-pass membrane protein
  Function: Is probably a protein kinase regulator of UbiI activity which is involved in aerobic coenzyme Q (ubiquinone) biosynthesis.
